Organism: Homo sapiens

Ligands in cell-cell communication lists:
1. IL19 (Interleukin-19): listed by CellCall (via LIANA), CellTalkDB, ConnectomeDB2025, Guide to Pharmacology (via LIANA), LRdb, NicheNet v1, NicheNet v2, OmniPath ligrecextra, Qiao 2014, Ramilowski 2015, connectomeDB2020, iTALK; secreted ligand; literature supported; stimulation; cytokine; PMID 12974481, 11564763, 12351624, 22802649, 17208301, 14580208, 23331499
2. IL20 (Interleukin-20): listed by CellCall (via LIANA), CellTalkDB, ConnectomeDB2025, Guide to Pharmacology (via LIANA), LRdb, NicheNet v1, NicheNet v2, OmniPath ligrecextra, Qiao 2014, Ramilowski 2015, connectomeDB2020, iTALK; secreted ligand; literature supported; stimulation; cytokine; PMID 12974481, 11163236, 12351624, 14580208, 11564763, 22802649, 22232181, 17208301, 23331499
3. IL24 (Interleukin-24): listed by CellCall (via LIANA), CellTalkDB, ConnectomeDB2025, Guide to Pharmacology (via LIANA), LRdb, NicheNet v1, NicheNet v2, OmniPath ligrecextra, Qiao 2014, Ramilowski 2015, connectomeDB2020, iTALK; secreted ligand; literature supported; stimulation; cytokine; PMID 12974481, 11564763, 11706020, 12351624, 20061404, 17208301, 30111632, 23331499
4. IL26 (Interleukin-26): listed by LIANA consensus, NicheNet v2, connectomeDB2020; secreted ligand; PMID 14764663
5. HLA-A (HLA class I histocompatibility antigen, A alpha chain): listed by NicheNet v1; predicted
6. IL22 (Interleukin-22): listed by NicheNet v2
7. NMU (Neuromedin-U): listed by NicheNet v1; predicted

Receptor: IL20RB
Protein name: Interleukin-20 receptor subunit beta